# Floramultine
KEGG compound C16713

## Properties
- Formula: C21H25NO5
- Exact mass: 371.1733
- Mol weight: 371.43

## Reactions
- (S)-Autumnaline <=> Floramultine (R08454)
- Floramultine + S-Adenosyl-L-methionine <=> Kreysigine + S-Adenosyl-L-homocysteine (R08455, EC 2.1.1.-)

## Pathways
- Isoquinoline alkaloid biosynthesis (map00950)
- Biosynthesis of alkaloids derived from shikimate pathway (map01063)

## Classification
- Phytochemical compounds > Alkaloids > Alkaloids derived from tyrosine > Isoquinoline alkaloids

## Cross-references
- PubChem: 96023237
- ChEBI: 80677
- KNApSAcK: C00027412
- J-GLOBAL: J15.330C
